MNXR196581: reaction in the MetaNetX namespace

Reaction: 2 a nascent peptidoglycan dimer (S. aureus) (MNXM10537) = D-alanine (MNXM1105731) + a peptidoglycan with D,D cross-link (S. aureus) (MNXM15409)
Not balanced or not checked.
Compounds:
- a nascent peptidoglycan dimer (S. aureus) (MNXM10537; metacycM:CPD-12259), C153H250N28O53P2, charge -2, SMILES CC(=O)N[C@H]1[C@H](O[C@H]2[C@H](O[C@H](C)C(=O)N[C@@H](C)C(=O)N[C@H](CCC(=O)N[C@@H](CCCCNC(=O)CNC(=O)CNC(=O)CNC(=O)CNC(=O)C[NH3+])C(=O)N[C@H](C)C(=O)N[C@H](C)C(=O)[O-])C(N)=O)[C@@H](NC(C)=O)[C@@H](OP(=O)([O-])OP(=O)([O-])OC/C=C(/C)CC/C=C(/C)CC/C=C(/C)CC/C=C(/C)CC/C=C(/C)CC/C=C(/C)CC/C=C(/C)CC/C=C(/C)CC/C=C(\C)CC/C=C(\C)CCC=C(C)C)O[C@@H]2CO)O[C@H](CO)[C@@H](O[C@@H]2O[C@H](CO)[C@@H](O[C@@H]3O[C@H](CO)[C@@H](O)[C@H](O)[C@H]3NC(C)=O)[C@H](O[C@H](C)C(=O)N[C@@H](C)C(=O)N[C@H](CCC(=O)N[C@@H](CCCCNC(=O)CNC(=O)CNC(=O)CNC(=O)CNC(=O)C[NH3+])C(=O)N[C@H](C)C(=O)N[C@H](C)C(=O)[O-])C(N)=O)[C@H]2NC(C)=O)[C@@H]1O
- D-alanine (MNXM1105731; chebi:57416), C3H7NO2, charge 0, SMILES C[C@@H]([NH3+])C(=O)[O-]
- a peptidoglycan with D,D cross-link (S. aureus) (MNXM15409; metacycM:CPD-12230), C248H402N55O98P2*3, charge -2, SMILES [*]O[C@@H]1O[C@H](CO)[C@@H](O[C@@H]2O[C@H](CO)[C@@H](O[C@@H]3O[C@H](CO)[C@@H](O[C@@H]4O[C@H](CO)[C@@H](O[*])[C@H](O)[C@H]4NC(C)=O)[C@H](O[C@H](C)C(=O)N[C@@H](C)C(=O)N[C@H](CCC(=O)N[C@@H](CCCCNC(=O)CNC(=O)CNC(=O)CNC(=O)CNC(=O)CNC(=O)[C@@H](C)NC(=O)[C@H](CCCCNC(=O)CNC(=O)CNC(=O)CNC(=O)CNC(=O)C[NH3+])NC(=O)CC[C@@H](NC(=O)[C@H](C)NC(=O)[C@@H](C)O[C@@H]4[C@@H](NC(C)=O)[C@H](O[C@H]5[C@H](O)[C@@H](NC(C)=O)[C@H](O[C@H]6[C@H](O[C@H](C)C(=O)N[C@@H](C)C(=O)N[C@H](CCC(=O)N[C@@H](CCCCNC(=O)CNC(=O)CNC(=O)CNC(=O)CNC(=O)C[NH3+])C(=O)N[C@H](C)C(=O)N[C@H](C)C(=O)[O-])C(N)=O)[C@@H](NC(C)=O)[C@@H](OP(=O)([O-])OP(=O)([O-])OC/C=C(/C)CC/C=C(/C)CC/C=C(/C)CC/C=C(/C)CC/C=C(/C)CC/C=C(/C)CC/C=C(/C)CC/C=C(/C)CC/C=C(\C)CC/C=C(\C)CCC=C(C)C)O[C@@H]6CO)O[C@@H]5CO)O[C@H](CO)[C@H]4O[C@@H]4O[C@H](CO)[C@@H](O[*])[C@H](O)[C@H]4NC(C)=O)C(N)=O)C(=O)N[C@H](C)C(=O)N[C@H](C)C(=O)[O-])C(N)=O)[C@H]3NC(C)=O)[C@H](O)[C@H]2NC(C)=O)[C@H](O[C@H](C)C(=O)N[C@@H](C)C(=O)N[C@H](CCC(=O)N[C@@H](CCCCNC(=O)CNC(=O)CNC(=O)CNC(=O)CNC(=O)C[NH3+])C(=O)N[C@H](C)C(=O)N[C@H](C)C(=O)[O-])C(N)=O)[C@H]1NC(C)=O

The same reaction in each source database:
- ModelSEED rxn44448: 2 [N-acetylglucosamine-N-acetylmuramoyl-L-alanyl-D-glutamyl-L-lysyl-(Gly5)-D-alanyl-D-alanine]2 diphospho-undecaprenyl = D-Alanine + N-acetylglucosamine--N-acetylmuramoyl-(tetrapeptide) diphospho-undecaprenol dimer with D,D cross-link (S. aureus)
